Curated chemical-gene interactions, Comparative Toxicogenomics Database
Organism: Rattus norvegicus

The compound results in increased expression of mRNA:
- Ap1b1, Apc, Bmp6, Fgf14, Fgfr2, Gabbr2, Igf2, Jak3, Kras, Lpar1, Maf, Map3k1, Mapk12, Mos, Mras, Mrgprf, Mybbp1a, Nf2, Pgap2, Pik3c2g, Plaat3, Rab14, Rab2a, Rab29, Rab38, Rab3c, Rab8b, Raf1, Rgs8, Rin1, Rock1, Rock2, Rrad, Tgfbr2, Vav1, Zmat3 (PMID 16403772)

The compound results in decreased expression of mRNA:
- Gnai2, Ndrg2, Ralgds, Tgfb1, Tp53 (PMID 16403772)

Interactions in context:
- HRAS gene mutant form results in increased susceptibility to the compound (PMID 16403772, 16648579)

Compound: tipifarnib (MeSH C402769)
